Reaction: NADH + H(+) + Alkene + O2 = an epoxide + NAD(+) + H2O
Mass and charge balanced.

The same reaction in each source database:
- ModelSEED: NADH + O2 + H+ + Alkene = H2O + NAD + Epoxide

Names: Alkene,NADH:oxygen oxidoreductase (hydroxylating); R02823; methane monooxygenase (soluble)
EC numbers: 1.14.13.25 (methane monooxygenase (soluble))
Source identifiers: ModelSEED rxn06255
MetaNetX MNXR147862
